Automatic matches of the figure's words to Homo sapiens gene names (unchecked): LUM

Caption: The proposed biosynthetic pathway from L-lysine to Δ1-piperideine. LDC: Lysine decarboxylase; CAO: Copper amine oxidase.
Paper: Expression and functional analysis of the lysine decarboxylase and copper amine oxidase genes from the endophytic fungus Colletotrichum gloeosporioides ES026. Xiangmei Zhang, et al. Sci Rep. 2017;7:2766. PMC5459845, F4
Pathway figure: The proposed biosynthetic pathway from L-lysine to Δ1-piperideine
